Candidate Homo sapiens genes, from OCR of the figure and alias matching: CYP8B1, HSD3B7, CYP27A1, CYP7A1, CYP7B1

Caption: The classic and alternative bile synthetic pathways. CYP7A1, cholesterol 7α-hydroxylase, is the rate limiting enzyme in the classic (neutral) pathway. HSD3B7, 3 beta-hydroxysteroid dehydrogenase type 7, creates the common precursor, 7α-hydroxy-4-cholesten-3-one (C4), for both primary bile acids. CYP8B1, sterol 12-alpha-hydroxylase, initiates the pathway toward the formation of cholic acid. In the acidic pathway, CYP27A1, sterol 27-hydroxylase, catalyzes the first step toward the formation of chenodeoxycholic acid. The primary bile acids are conjugated to the amino acids, glycine and taurine, prior to excretion into the biliary system.
Paper: The Role of FGF19 and MALRD1 in Enterohepatic Bile Acid Signaling. Linda X. Wang, et al. Front Endocrinol (Lausanne). 2021;12:799648. PMC8804323, F1
Pathway figure: FGF19 and MALRD1 in Enterohepatic Bile Acid Signaling
